Organism: Anaeromyxobacter dehalogenans (strain 2CP-C)

Sub-pathway: (S)-tetrahydrodipicolinate from L-aspartate
Step 3 of 4: 4-hydroxy-tetrahydrodipicolinate synthase, gene dapA (Adeh_4069), UniProt Q2IGX5, EC 4.3.3.7
  L-aspartate 4-semialdehyde + pyruvate = (2S,4S)-4-hydroxy-2,3,4,5-tetrahydrodipicolinate + H2O + H(+) [RHEA:34171]
  Location: Cytoplasm
  Function: Catalyzes the condensation of (S)-aspartate-beta-semialdehyde [(S)-ASA] and pyruvate to 4-hydroxy-tetrahydrodipicolinate (HTPA).
  Evidence for the pathway: by sequence model
Step 4 of 4: 4-hydroxy-tetrahydrodipicolinate reductase, gene dapB (Adeh_4068), UniProt Q2IGX0, EC 1.17.1.8
  (S)-2,3,4,5-tetrahydrodipicolinate + NAD(+) + H2O = (2S,4S)-4-hydroxy-2,3,4,5-tetrahydrodipicolinate + NADH + H(+) [RHEA:35323]
  (S)-2,3,4,5-tetrahydrodipicolinate + NADP(+) + H2O = (2S,4S)-4-hydroxy-2,3,4,5-tetrahydrodipicolinate + NADPH + H(+) [RHEA:35331]
  Location: Cytoplasm
  Function: Catalyzes the conversion of 4-hydroxy-tetrahydrodipicolinate (HTPA) to tetrahydrodipicolinate.
  Evidence for the pathway: by sequence model

Pathway: L-lysine biosynthesis via DAP pathway (amino-acid biosynthesis) in Anaeromyxobacter dehalogenans (strain 2CP-C).
